Relations of Homo sapiens TMEM147-AS1 in Comparative Toxicogenomics Database, through Pathway Commons

TMEM147-AS1 is affected by acrylamide [PMID 32763439]; aristolochic acid A [PMID 33212167]; bisphenol A [PMID 36232920]; cadmium atom [PMID 35301059]; crocidolite asbestos [PMID 25351596]; dicrotophos [PMID 28302478]; leflunomide [PMID 28988120]; silicon dioxide [PMID 25351596].